RPN8 (SGD:S000005787)
GO-CAM causal activity model. Organism: Saccharomyces cerevisiae S288C.

Annotated activities:
- RPN8 acts in ubiquitin-dependent protein catabolic process [author statement supported by traceable reference: PMID 9697412]
- RPN8 has protein binding; input PIH1 [physical interaction: PMID 27053109]
Other statements:
- RPN8 (located in proteasome storage granule) [direct assay: PMID 18504300]
- RPN8 (part of proteasome regulatory particle, lid subcomplex) [direct assay: PMID 9741626]